Organism: Prosthecochloris aestuarii (strain DSM 271 / SK 413)

Sub-pathway: (S)-dihydroorotate from bicarbonate
Step 1 of 3: Carbamoyl phosphate synthase small chain, gene carA (Paes_2113), UniProt B4S5S1, EC 6.3.5.5
  hydrogencarbonate + L-glutamine + 2 ATP + H2O = carbamoyl phosphate + L-glutamate + 2 ADP + phosphate + 2 H(+) [RHEA:18633]
  L-glutamine + H2O = L-glutamate + NH4(+) [RHEA:15889]
  Function: Small subunit of the glutamine-dependent carbamoyl phosphate synthetase (CPSase). CPSase catalyzes the formation of carbamoyl phosphate from the ammonia moiety of glutamine, carbonate, and phosphate donated by ATP, constituting the first step of 2 biosynthetic pathways, one leading to arginine and/or urea and the other to pyrimidine nucleotides. The small subunit (glutamine amidotransferase) binds and cleaves glutamine to supply the large subunit with the substrate ammonia.
  Evidence for the pathway: by sequence model
Step 2 of 3: Aspartate carbamoyltransferase catalytic subunit, gene pyrB (Paes_1646), UniProt B4S9J4, EC 2.1.3.2
  carbamoyl phosphate + L-aspartate = N-carbamoyl-L-aspartate + phosphate + H(+) [RHEA:20013]
  Function: Catalyzes the condensation of carbamoyl phosphate and aspartate to form carbamoyl aspartate and inorganic phosphate, the committed step in the de novo pyrimidine nucleotide biosynthesis pathway.
  Evidence for the pathway: by sequence model

Sub-pathway: UMP from orotate
Step 1 of 2: Orotate phosphoribosyltransferase, gene pyrE (Paes_2163), UniProt B4S5W8, EC 2.4.2.10
  orotidine 5'-phosphate + diphosphate = orotate + 5-phospho-alpha-D-ribose 1-diphosphate [RHEA:10380]
  Cofactors: Mg(2+)
  Evidence for the pathway: by sequence model

Pathway: UMP biosynthesis via de novo pathway (pyrimidine metabolism) in Prosthecochloris aestuarii (strain DSM 271 / SK 413).
